TLK1
Organism: Homo sapiens
Modification: phosphorylation
Protein name: Serine/threonine-protein kinase tousled-like 1

Substrates and sites (the sources may list a subunit or partner of the modifying enzyme):
H3C3: Ser11 [PhosphoSite, SIGNOR; PMID 11314006]
MAPKAPK5: Ser160 [REACH, SIGNOR; PMID 35064619]; Ser354 [SIGNOR; PMID 35064619]; Ser386 [SIGNOR; PMID 35064619]
NEK1: Ser14 [PhosphoSite]; Thr141 [PhosphoSite, REACH, RLIMS-P, SIGNOR, Sparser; PMID 28426283, 29383801, 31914854, 32429458, 33673578]; Tyr315 [PhosphoSite]
RAD9A: Ser328 [HPRD, PhosphoSite, RLIMS-P, SIGNOR, phosphoELM; PMID 18940270, 24376897]; Thr355 [HPRD, PhosphoSite, REACH, RLIMS-P, SIGNOR, phosphoELM; PMID 24376897, 26658951]